SK&F 77434
Homo sapiens, Comparative Toxicogenomics Database, MeSH C067114

Interactions in context:
- SK&F 77434 binds to and results in increased activity of DRD1 protein (PMID 15985612)
